Compartmentalization and metabolic regulation of glycolysis
Compartmentalization and metabolic regulation of glycolysis. Gregory G. Fuller, et al. J Cell Sci. 2021 Oct 15;134(20):jcs258469. PMC8572002, F5

Compartmentalization in mammalian cancer cells. (A) In HepG2 cells, a hepatocarcinoma-derived cell line, PFKL is localized in small clusters in normoxic conditions. Hypoxia generates large clusters of PFKL in an RNA-dependent manner as treatment with RNase prevents their formation. (B) Hypoxic conditions in the interior of solid tumors may induce an increase in the size of PFKL clusters to enhance glycolytic activity and promote survival. (C) Glucosomes, constitutive assemblies of glycolysis enzymes, are present in Hs578T cells and other cancer cell lines even in the absence of hypoxia. Treatment with metabolites that promote alternative glucose utilization pathways (serine biosynthesis or the pentose phosphate pathway) leads to changes in granule size which may correlate with flux of metabolites into these alternative pathways. Glucosomes may be identical with the small PFKL clusters in A. (D) Glucosomes contain both glycolytic and gluconeogenic enzymes, allowing potential control of glycolytic and gluconeogenic flux through PFKL (glycolysis) or FBPase (gluconeogenesis) activity via conversion of F6P and F16BP. Downstream reactions can promote gluconeogenesis by conversion of oxaloacetate from the TCA cycle to PEP via PEPCK or complete glycolysis by conversion of PEP into pyruvate and ATP catalyzed by PYK.

Text mining of the figure suggests these Homo sapiens genes: PFKL, LARGE1, EGF, PCK2, PAEP, PREP, PTPN22, PHKA2, ATP8A2
